Estradiol (part 9 of 36)
Homo sapiens, Comparative Toxicogenomics Database, MeSH D004958

- Melatonin inhibits the reaction [Estradiol promotes the reaction [ESR1 protein binds to CTNNB1 promoter]] (PMID 26990689)
- [Estradiol co-treated with Tetrachlorodibenzodioxin] results in increased expression of CTNND2 mRNA (PMID 19619570)
- [Estradiol co-treated with Bucladesine co-treated with Medroxyprogesterone Acetate] results in decreased expression of CTPS2 mRNA (PMID 20823114)
- 3,3'-diindolylmethane inhibits the reaction [Estradiol results in increased expression of CTSB protein] (PMID 28844962)
- [Estradiol co-treated with TGFB1 protein] results in increased expression of CTSB mRNA (PMID 30165855)
- Fulvestrant inhibits the reaction [Estradiol results in increased expression of CTSB protein] (PMID 28844962)
- 3,3'-diindolylmethane inhibits the reaction [Estradiol results in increased expression of CTSD protein] (PMID 28844962)
- 3',4'-dimethoxy-alpha-naphthoflavone inhibits the reaction [Estradiol results in increased expression of CTSD mRNA] (PMID 22235307)
- alpha-naphthoflavone inhibits the reaction [Tetrachlorodibenzodioxin inhibits the reaction [Estradiol results in increased expression of CTSD mRNA]] (PMID 11165043)
- benzamide analog inhibits the reaction [Estradiol promotes the reaction [ESR1 protein binds to CTSD promoter]] (PMID 17157789)
- EGF protein promotes the reaction [Estradiol results in increased expression of CTSD mRNA] (PMID 24758408)
- [Estradiol co-treated with Tetrachlorodibenzodioxin] results in decreased expression of CTSD mRNA (PMID 19619570)
- [Estradiol co-treated with Tetrachlorodibenzodioxin] results in increased secretion of CTSD protein (PMID 7909315)
- [Estradiol co-treated with TGFB1 protein] results in decreased expression of CTSD mRNA (PMID 30165855)
- Estradiol promotes the reaction [ESR1 protein binds to CTSD promoter] (PMID 17157789, 19698761, 27366082)
- Estradiol promotes the reaction [[ESR1 protein binds to CTSD promoter] which results in increased expression of CTSD mRNA] (PMID 11165043, 11165043)
- Estradiol promotes the reaction [NCOA1 protein binds to CTSD promoter] (PMID 27366082)
- [Estradiol results in increased activity of ESR1 protein] which results in increased expression of CTSD mRNA (PMID 22403704)
- [Estradiol results in increased phosphorylation of and results in increased activity of ESR1 protein] which results in increased expression of CTSD mRNA (PMID 24586459)
- Fulvestrant inhibits the reaction [Estradiol results in increased expression of CTSD mRNA] (PMID 19365803, 19654927, 31393563)
- Fulvestrant inhibits the reaction [Estradiol results in increased expression of CTSD protein] (PMID 26344002, 26407941, 27539251)
- Genistein inhibits the reaction [Estradiol results in increased expression of CTSD protein] (PMID 26407941)
- Quercetin inhibits the reaction [Estradiol results in increased expression of CTSD mRNA] (PMID 10376965)
- Tetrachlorodibenzodioxin inhibits the reaction [Estradiol results in increased expression of CTSD mRNA] (PMID 11165043, 11179685, 22235307)
- Tetrachlorodibenzodioxin inhibits the reaction [Estradiol results in increased expression of CTSD protein] (PMID 22235307, 8524236)
- Tetrachlorodibenzodioxin inhibits the reaction [Estradiol results in increased secretion of CTSD protein] (PMID 2278856, 8384872, 8385571)
- Tetrachlorodibenzodioxin inhibits the reaction [Estradiol results in increased secretion of CTSD protein modified form] (PMID 2278856)
- [Estradiol co-treated with TGFB1 protein] results in increased expression of CTSF mRNA (PMID 30165855)
- [Estradiol co-treated with Progesterone] results in decreased expression of CTSH mRNA (PMID 20660070)
- [Estradiol co-treated with TGFB1 protein] results in decreased expression of CTSH mRNA (PMID 30165855)
- [Estradiol co-treated with TGFB1 protein] results in increased expression of CTSK mRNA (PMID 30165855)
- Estradiol inhibits the reaction [Fulvestrant results in increased expression of CTSO mRNA] (PMID 31646340)
- Fulvestrant inhibits the reaction [Estradiol results in increased expression of CTSO mRNA] (PMID 31646340)
- [Estradiol co-treated with Progesterone] results in decreased expression of CTSV mRNA (PMID 20660070)
- [Progesterone co-treated with Estradiol] results in decreased expression of CTSW mRNA (PMID 17404688)
- [Estradiol co-treated with TGFB1 protein] results in increased expression of CTSZ mRNA (PMID 30165855)
- [Estradiol co-treated with TGFB1 protein] results in increased expression of CTTNBP2 mRNA (PMID 30165855)
- [Estradiol co-treated with TGFB1 protein] results in increased expression of CUX2 mRNA (PMID 30165855)
- [Progesterone co-treated with Estradiol] results in increased expression of CUX2 mRNA (PMID 17404688)
- [Estradiol co-treated with TGFB1 protein] results in decreased expression of CX3CL1 mRNA (PMID 30165855)
- [Estradiol co-treated with TGFB1 protein] results in decreased expression of CXADR mRNA (PMID 30165855)
- [Estradiol co-treated with Progesterone] results in decreased expression of CXADRP1 mRNA (PMID 20660070)
- [Estradiol co-treated with TGFB1 protein] results in decreased expression of CXCL10 mRNA (PMID 30165855)
- Fulvestrant inhibits the reaction [Estradiol results in increased expression of CXCL10 mRNA] (PMID 15557169)
- [Progesterone co-treated with Estradiol] results in increased expression of CXCL10 mRNA (PMID 17404688)
- [Estradiol co-treated with TGFB1 protein] results in decreased expression of CXCL11 mRNA (PMID 30165855)
- Fulvestrant inhibits the reaction [Estradiol results in increased expression of CXCL11 mRNA] (PMID 15557169)
- [Progesterone co-treated with Estradiol] results in increased expression of CXCL11 mRNA (PMID 17404688)
- 4-fluorobenzoyl-TN-14003 inhibits the reaction [Estradiol results in increased expression of CXCL12 mRNA] (PMID 19584281)
- afimoxifene inhibits the reaction [Estradiol results in increased secretion of CXCL12 protein] (PMID 20549624)
- CXCL12 mRNA affects the susceptibility to Estradiol (PMID 22549810)
- ESR1 protein inhibits the reaction [Estradiol results in increased expression of CXCL12 mRNA] (PMID 23384675)
- [Estradiol co-treated with EGF protein] results in increased expression of CXCL12 mRNA (PMID 24758408)
- [Estradiol co-treated with Progesterone] results in decreased expression of CXCL12 mRNA (PMID 20660070)
- [Estradiol co-treated with Tetrachlorodibenzodioxin] results in decreased expression of CXCL12 mRNA (PMID 19619570)
- Fulvestrant inhibits the reaction [Estradiol results in increased expression of CXCL12 mRNA] (PMID 17872378, 22549810)
- Fulvestrant inhibits the reaction [Estradiol results in increased expression of CXCL12 protein] (PMID 22549810)
- glyceollin inhibits the reaction [Estradiol results in increased expression of CXCL12 mRNA] (PMID 19797619)
- Glyphosate promotes the reaction [Estradiol results in decreased expression of CXCL12 mRNA] (PMID 17984146)
- Raloxifene Hydrochloride inhibits the reaction [Estradiol results in increased expression of CXCL12 mRNA] (PMID 21185374)
- Raloxifene Hydrochloride inhibits the reaction [Estradiol results in increased secretion of CXCL12 protein] (PMID 20549624)
- Tamoxifen inhibits the reaction [[Estradiol co-treated with EGF protein] results in increased expression of CXCL12 mRNA] (PMID 24758408)
- Tamoxifen inhibits the reaction [Estradiol results in increased expression of CXCL12 mRNA] (PMID 19797619, 24758408)
- [Estradiol co-treated with Progesterone] results in decreased expression of CXCL14 mRNA (PMID 20660070)
- [Estradiol co-treated with TGFB1 protein] results in decreased expression of CXCL14 mRNA (PMID 30165855)
- [Progesterone co-treated with Estradiol] results in decreased expression of CXCL14 mRNA (PMID 17404688)
- [Estradiol co-treated with TGFB1 protein] results in decreased expression of CXCL16 mRNA (PMID 30165855)
- [Estradiol co-treated with TGFB1 protein] results in decreased expression of CXCL2 mRNA (PMID 30165855)
- [Estradiol co-treated with TGFB1 protein] results in increased expression of CXCL5 mRNA (PMID 30165855)
- [Estradiol co-treated with Norethindrone Acetate] results in increased expression of CXCL6 mRNA (PMID 22217510)
- 1,3-bis(4-hydroxyphenyl)-4-methyl-5-(4-(2-piperidinylethoxy)phenol)-1H-pyrazole inhibits the reaction [Estradiol promotes the reaction [Poly I-C results in increased expression of CXCL8 protein]] (PMID 30017638)
- Danazol inhibits the reaction [[Estradiol co-treated with TNF protein] results in increased expression of CXCL8 mRNA] (PMID 15866594)
- Danazol inhibits the reaction [[Estradiol co-treated with TNF protein] results in increased expression of CXCL8 protein] (PMID 15866594)
- dienogest inhibits the reaction [[Estradiol co-treated with TNF protein] results in increased expression of CXCL8 mRNA] (PMID 15866594)
- dienogest inhibits the reaction [[Estradiol co-treated with TNF protein] results in increased expression of CXCL8 protein] (PMID 15866594)
- [Estradiol binds to ESR2 protein] which results in decreased expression of CXCL8 mRNA (PMID 20404318)
- [Estradiol co-treated with Progesterone] results in decreased expression of CXCL8 mRNA (PMID 20660070)
- [Estradiol co-treated with TNF protein] results in increased expression of CXCL8 mRNA (PMID 15866594)
- [Estradiol co-treated with TNF protein] results in increased expression of CXCL8 protein (PMID 15866594)
- Estradiol inhibits the reaction [8-Bromo Cyclic Adenosine Monophosphate results in increased expression of CXCL8 mRNA] (PMID 21056929)
- Estradiol inhibits the reaction [Tetrachlorodibenzodioxin results in increased secretion of CXCL8 protein] (PMID 16517565)
- Estradiol promotes the reaction [Poly I-C results in increased expression of CXCL8 protein] (PMID 30017638)
- Estradiol promotes the reaction [Tetrachlorodibenzodioxin results in increased secretion of CXCL8 protein] (PMID 16517565)
- Estradiol promotes the reaction [TNF protein results in increased expression of CXCL8 mRNA] (PMID 12574206)
- Estradiol promotes the reaction [TNF protein results in increased expression of CXCL8 protein] (PMID 12574206)
- GNRHR protein inhibits the reaction [Estradiol promotes the reaction [TNF protein results in increased expression of CXCL8 mRNA]] (PMID 12574206)
- GNRHR protein inhibits the reaction [Estradiol promotes the reaction [TNF protein results in increased expression of CXCL8 protein]] (PMID 12574206)
- Mifepristone inhibits the reaction [Progesterone inhibits the reaction [[Estradiol co-treated with TNF protein] results in increased expression of CXCL8 mRNA]] (PMID 15866594)
- Progesterone inhibits the reaction [[Estradiol co-treated with TNF protein] results in increased expression of CXCL8 mRNA] (PMID 15866594)
- Progesterone inhibits the reaction [[Estradiol co-treated with TNF protein] results in increased expression of CXCL8 protein] (PMID 15866594)
- Tamoxifen inhibits the reaction [Estradiol results in increased expression of CXCL8 mRNA] (PMID 19401270)
- Tamoxifen inhibits the reaction [Estradiol results in increased expression of CXCL8 protein] (PMID 19401270)
- [Progesterone co-treated with Estradiol] results in increased expression of CXCL9 mRNA (PMID 18692832)
- [Estradiol co-treated with Tetrachlorodibenzodioxin] results in increased expression of CXCR1 protein (PMID 16517565)
- [Estradiol co-treated with TGFB1 protein] results in decreased expression of CXCR2 mRNA (PMID 30165855)
- 3,3'-diindolylmethane inhibits the reaction [Estradiol results in increased expression of CXCR4 protein] (PMID 28844962)
- CXCR4 protein results in decreased susceptibility to Estradiol (PMID 22549810)
- EGF protein inhibits the reaction [Estradiol results in decreased expression of CXCR4 mRNA] (PMID 24758408)
- [Estradiol co-treated with EGF protein] results in increased expression of CXCR4 mRNA (PMID 24758408)
- [Estradiol co-treated with Progesterone] results in decreased expression of CXCR4 mRNA (PMID 20660070)
- [Estradiol co-treated with Tetrachlorodibenzodioxin] results in decreased expression of CXCR4 mRNA (PMID 19619570)
- Fingolimod Hydrochloride inhibits the reaction [Estradiol results in increased expression of CXCR4 mRNA] (PMID 29654831)
- Fulvestrant inhibits the reaction [Estradiol results in increased expression of CXCR4 protein] (PMID 28844962)
- plerixafor inhibits the reaction [Estradiol results in increased expression of CXCR4 protein] (PMID 28844962)
- [Estradiol co-treated with TGFB1 protein] results in decreased expression of CXXC5 mRNA (PMID 30165855)
- [Estradiol co-treated with Progesterone] results in increased expression of CYB5A mRNA (PMID 20660070)
- [Estradiol co-treated with TGFB1 protein] results in decreased expression of CYB5A mRNA (PMID 30165855)
- [Estradiol co-treated with Bucladesine co-treated with Medroxyprogesterone Acetate] results in increased expression of CYB5D1 mRNA (PMID 20823114)
- [Estradiol co-treated with TGFB1 protein] results in decreased expression of CYB5D2 mRNA (PMID 30165855)
- Estradiol promotes the reaction [CYC1 protein binds to ESR1 protein] (PMID 27156127)
- ESR1 protein affects the reaction [Estradiol results in increased expression of CYCS protein] (PMID 18354059)
- Fulvestrant inhibits the reaction [Estradiol affects the localization of CYCS protein] (PMID 16924424)
- [Estradiol co-treated with Progesterone] results in decreased expression of CYFIP2 mRNA (PMID 20660070)
- [Estradiol co-treated with TGFB1 protein] results in decreased expression of CYFIP2 mRNA (PMID 30165855)
- 2-(2-amino-3-methoxyphenyl)-4H-1-benzopyran-4-one inhibits the reaction [Estradiol results in increased activity of CYP19A1 protein] (PMID 12839940)
- 4-((3-bromophenyl)amino)-6,7-dimethoxyquinazoline inhibits the reaction [Estradiol results in increased activity of CYP19A1 protein] (PMID 12839940)
- [Atrazine results in increased activity of CYP19A1 protein] which results in increased abundance of Estradiol (PMID 20087668)
- CGP 77675 inhibits the reaction [[sodium arsenite results in increased activity of CYP19A1 protein] which results in increased abundance of Estradiol] (PMID 32197950)
- [Colforsin results in increased activity of CYP19A1 protein] which results in increased abundance of Estradiol (PMID 20087668)
- CYP19A1 protein affects the chemical synthesis of Estradiol (PMID 16024248, 16030167)
- CYP19A1 protein results in increased abundance of Estradiol (PMID 31374317)
- CYP19A1 protein results in increased chemical synthesis of Estradiol (PMID 16054388, 32197950)
- [Estradiol co-treated with [sodium arsenite results in increased abundance of Arsenic]] results in decreased expression of CYP19A1 mRNA (PMID 35747940)
- Estradiol inhibits the reaction [Fulvestrant results in increased expression of CYP19A1 mRNA] (PMID 31646340)
- Estradiol promotes the reaction [Dronabinol results in increased expression of CYP19A1 mRNA] (PMID 32647869)
- Estradiol promotes the reaction [ESR1 results in increased expression of CYP19A1 mRNA alternative form] (PMID 18462857)
- Estradiol promotes the reaction [ESR1 results in increased expression of CYP19A1 protein] (PMID 18462857)
- Estradiol promotes the reaction [ESR2 protein affects the expression of CYP19A1 mRNA] (PMID 20404318)
- Estradiol results in increased expression of and results in increased activity of CYP19A1 protein (PMID 31016752)
- Letrozole inhibits the reaction [[sodium arsenite results in increased activity of CYP19A1 protein] which results in increased abundance of Estradiol] (PMID 32197950)
- Resveratrol inhibits the reaction [Estradiol promotes the reaction [ESR1 results in increased expression of CYP19A1 mRNA alternative form]] (PMID 18462857)
- Resveratrol inhibits the reaction [Estradiol promotes the reaction [ESR1 results in increased expression of CYP19A1 protein]] (PMID 18462857)
- Resveratrol inhibits the reaction [Estradiol results in increased expression of CYP19A1 mRNA alternative form] (PMID 18462857)
- Resveratrol inhibits the reaction [Estradiol results in increased expression of CYP19A1 protein] (PMID 18462857)
- [sodium arsenite results in increased expression of and results in increased activity of CYP19A1 protein] which results in increased abundance of Estradiol (PMID 32197950)
- [[sodium arsenite results in increased phosphorylation of SRC protein] which results in increased activity of CYP19A1 protein] which results in increased abundance of Estradiol (PMID 32197950)
- TNF protein promotes the reaction [CYP19A1 protein affects the chemical synthesis of Estradiol] (PMID 16030167)
- U 0126 inhibits the reaction [Estradiol results in increased expression of CYP19A1 mRNA alternative form] (PMID 18462857)
- [Water Pollutants, Chemical results in increased activity of CYP19A1 protein] which results in decreased metabolism of Estradiol (PMID 20466405)
- 4,17 beta-dihydroxy-4-androstene-3-one inhibits the reaction [Estradiol results in increased expression of CYP1A1 mRNA] (PMID 10619402)
- 6-prenylnaringenin inhibits the reaction [Estradiol promotes the reaction [DNMT1 protein binds to CYP1A1 promoter]] (PMID 32986415)
- 6-prenylnaringenin inhibits the reaction [Estradiol results in decreased expression of CYP1A1 mRNA] (PMID 32986415)
- Benzo(a)pyrene affects the reaction [CYP1A1 protein results in increased hydroxylation of Estradiol] (PMID 17919675)
- Benzo(a)pyrene promotes the reaction [Estradiol results in increased expression of CYP1A1 mRNA] (PMID 19619570)
- benzo(k)fluoranthene affects the reaction [CYP1A1 protein results in increased hydroxylation of Estradiol] (PMID 17919675)
- CYP1A1 protein affects the metabolism of Estradiol (PMID 15142886, 15507517)
- CYP1A1 protein polymorphism results in increased hydroxylation of Estradiol (PMID 15805301)
- CYP1A1 protein results in decreased abundance of Estradiol (PMID 31374317)
- CYP1A1 protein results in increased glucuronidation of Estradiol (PMID 11186135)
- CYP1A1 protein results in increased hydroxylation of Estradiol (PMID 17919675)
- CYP1A1 protein results in increased oxidation of Estradiol (PMID 15377160, 32781018)
- [CYP1A1 protein results in increased oxidation of Estradiol] which results in increased chemical synthesis of 2-hydroxyestradiol (PMID 32781018)
- ESR1 mutant form inhibits the reaction [[Estradiol co-treated with triclocarban] results in increased expression of CYP1A1 mRNA] (PMID 23524099)
- [Estradiol co-treated with 6-formylindolo(3,2-b)carbazole] results in increased activity of CYP1A1 protein (PMID 30779469)
- [Estradiol co-treated with Benzo(a)pyrene] promotes the reaction [Oleic Acid results in increased expression of CYP1A1 mRNA] (PMID 31730885)
- [Estradiol co-treated with Benzo(a)pyrene] promotes the reaction [Oleic Acid results in increased expression of CYP1A1 protein] (PMID 31730885)
- [Estradiol co-treated with [sodium arsenite results in increased abundance of Arsenic]] results in increased expression of CYP1A1 mRNA (PMID 35747940)
- [Estradiol co-treated with Tetrachlorodibenzodioxin] promotes the reaction [ESR1 protein binds to CYP1A1 enhancer] (PMID 15837795)
- [Estradiol co-treated with Tetrachlorodibenzodioxin] results in increased expression of CYP1A1 mRNA (PMID 19619570)
- [Estradiol co-treated with TGFB1 protein] results in decreased expression of CYP1A1 mRNA (PMID 30165855)
- [Estradiol co-treated with triclocarban] results in increased expression of CYP1A1 mRNA (PMID 23524099)
- Estradiol inhibits the reaction [Tetrachlorodibenzodioxin results in increased activity of CYP1A1 protein] (PMID 10822009, 11281733, 11358810)
- Estradiol inhibits the reaction [Tetrachlorodibenzodioxin results in increased expression of CYP1A1 mRNA] (PMID 11358810, 15157572, 15837795)
- Estradiol promotes the reaction [3,4,5,3',4'-pentachlorobiphenyl results in increased expression of CYP1A1 mRNA] (PMID 21513769)
- Estradiol promotes the reaction [DNMT1 protein binds to CYP1A1 promoter] (PMID 32986415)
- Estradiol promotes the reaction [Tetrachlorodibenzodioxin promotes the reaction [ESR1 protein binds to CYP1A1 promoter]] (PMID 16675542)
- Estradiol promotes the reaction [Tetrachlorodibenzodioxin promotes the reaction [SP1 protein binds to CYP1A1 promoter]] (PMID 16675542)
- Estradiol promotes the reaction [Tetrachlorodibenzodioxin results in increased expression of CYP1A1 mRNA] (PMID 19619570)
- Estradiol promotes the reaction [Tetrachlorodibenzodioxin results in increased expression of CYP1A1 protein] (PMID 19619570, 21185374)
- Fulvestrant inhibits the reaction [Estradiol results in decreased expression of CYP1A1 mRNA] (PMID 28985473, 31646340)
- Fulvestrant inhibits the reaction [Estradiol results in increased expression of CYP1A1 mRNA] (PMID 10619402, 28618207)
- Fulvestrant inhibits the reaction [Estradiol results in increased expression of CYP1A1 protein] (PMID 28618207)
- NFIC protein inhibits the reaction [Estradiol inhibits the reaction [Tetrachlorodibenzodioxin results in increased expression of CYP1A1 mRNA]] (PMID 9920887)
- Plant Extracts inhibits the reaction [Estradiol promotes the reaction [DNMT1 protein binds to CYP1A1 promoter]] (PMID 32986415)
- Plant Extracts inhibits the reaction [Estradiol results in decreased expression of CYP1A1 mRNA] (PMID 32986415)
- Resveratrol inhibits the reaction [CYP1A1 protein affects the metabolism of Estradiol] (PMID 15142886)
- Tamoxifen inhibits the reaction [Estradiol inhibits the reaction [Tetrachlorodibenzodioxin results in increased activity of CYP1A1 protein]] (PMID 15157572)
- Tamoxifen inhibits the reaction [Estradiol inhibits the reaction [Tetrachlorodibenzodioxin results in increased expression of CYP1A1 mRNA]] (PMID 15157572)
- [Tetrachlorodibenzodioxin co-treated with Estradiol] promotes the reaction [ESR1 protein binds to CYP1A1 enhancer] (PMID 22235307)
- [Tetrachlorodibenzodioxin co-treated with Estradiol] promotes the reaction [ESR1 protein binds to CYP1A1 promoter] (PMID 15964790)
- [Tetrachlorodibenzodioxin co-treated with Estradiol] results in increased expression of CYP1A1 mRNA (PMID 16327978)
- Tetrachlorodibenzodioxin inhibits the reaction [Estradiol promotes the reaction [DNMT1 protein binds to CYP1A1 promoter]] (PMID 32986415)
- Tetrachlorodibenzodioxin inhibits the reaction [Estradiol results in decreased expression of CYP1A1 mRNA] (PMID 28985473, 32986415)
- Carbaryl inhibits the reaction [CYP1A2 protein results in increased metabolism of Estradiol] (PMID 16790556)
- Chlorpyrifos inhibits the reaction [CYP1A2 protein results in increased metabolism of Estradiol] (PMID 16790556)
- CYP1A2 protein results in increased hydroxylation of Estradiol (PMID 15961252)
- CYP1A2 protein results in increased metabolism of Estradiol (PMID 16790556)
- [Estradiol binds to ESR2 protein] which results in increased expression of CYP1A2 mRNA (PMID 20404318)
- [Estradiol co-treated with [sodium arsenite results in increased abundance of Arsenic]] results in increased expression of CYP1A2 mRNA (PMID 35747940)
- [Estradiol co-treated with Tetrachlorodibenzodioxin] results in increased expression of CYP1A2 mRNA (PMID 19619570)
- Fonofos inhibits the reaction [CYP1A2 protein results in increased metabolism of Estradiol] (PMID 16790556)
- naphthalene inhibits the reaction [CYP1A2 protein results in increased metabolism of Estradiol] (PMID 16790556)
- Benzo(a)pyrene affects the reaction [CYP1B1 protein results in increased hydroxylation of Estradiol] (PMID 17919675)
- Benzo(a)pyrene promotes the reaction [Estradiol results in increased expression of CYP1B1 mRNA] (PMID 19619570)
- benzo(k)fluoranthene affects the reaction [CYP1B1 protein results in increased hydroxylation of Estradiol] (PMID 17919675)
- CYP1B1 protein affects the metabolism of Estradiol (PMID 15142886, 15507517)
- CYP1B1 protein polymorphism results in increased hydroxylation of Estradiol (PMID 15285606)
- CYP1B1 protein results in increased hydroxylation of Estradiol (PMID 11074351, 15763594, 15961252)
- CYP1B1 protein results in increased oxidation of Estradiol (PMID 15377160, 32781018)
- [CYP1B1 protein results in increased oxidation of Estradiol] which results in increased chemical synthesis of 4-hydroxyestradiol (PMID 32781018)
- Estradiol binds to and results in decreased activity of CYP1B1 protein (PMID 19563207)
- [Estradiol co-treated with Progesterone] results in increased expression of CYP1B1 mRNA (PMID 20660070)
- [Estradiol co-treated with [sodium arsenite results in increased abundance of Arsenic]] results in increased expression of CYP1B1 mRNA (PMID 35747940)
- [Estradiol co-treated with Tetrachlorodibenzodioxin] results in increased expression of CYP1B1 mRNA (PMID 19619570)
- [Estradiol co-treated with TGFB1 protein] results in decreased expression of CYP1B1 mRNA (PMID 30165855)
- Estradiol inhibits the reaction [Tetrachlorodibenzodioxin results in increased expression of CYP1B1 mRNA] (PMID 15837795)
- Estradiol promotes the reaction [3,4,5,3',4'-pentachlorobiphenyl results in increased expression of CYP1B1 mRNA] (PMID 21513769)
- Estradiol promotes the reaction [Benzo(a)pyrene analog results in increased expression of CYP1B1 mRNA] (PMID 19365803)
- Estradiol promotes the reaction [Benzo(a)pyrene results in increased expression of CYP1B1 mRNA] (PMID 19365803)
- Estradiol promotes the reaction [bisphenol A results in increased expression of CYP1B1 mRNA] (PMID 23524099)
- Estradiol promotes the reaction [ESR1 protein binds to CYP1B1 promoter] (PMID 22071320, 24299737)
- Estradiol promotes the reaction [NRIP1 protein binds to CYP1B1 promoter] (PMID 22071320)
- Estradiol promotes the reaction [Tetrachlorodibenzodioxin promotes the reaction [ESR1 protein binds to CYP1B1 promoter]] (PMID 24299737)
- Estradiol promotes the reaction [Tetrachlorodibenzodioxin promotes the reaction [NCOA3 protein binds to CYP1B1 promoter]] (PMID 24299737)
- Estradiol promotes the reaction [Tetrachlorodibenzodioxin results in increased activity of CYP1B1 protein] (PMID 15157572)
- Estradiol promotes the reaction [Tetrachlorodibenzodioxin results in increased expression of CYP1B1 mRNA] (PMID 19619570)
- Estradiol promotes the reaction [Tetrachlorodibenzodioxin results in increased expression of CYP1B1 protein] (PMID 19619570)
- Fulvestrant inhibits the reaction [Estradiol results in increased expression of CYP1B1 mRNA] (PMID 29362861)
- Resveratrol inhibits the reaction [CYP1B1 protein affects the metabolism of Estradiol] (PMID 15142886)
- Tetrachlorodibenzodioxin promotes the reaction [Estradiol promotes the reaction [ESR1 protein binds to CYP1B1 promoter]] (PMID 24299737)
- [Estradiol co-treated with Progesterone] results in decreased expression of CYP24A1 mRNA (PMID 20660070)
- [Estradiol co-treated with TGFB1 protein] results in increased expression of CYP24A1 mRNA (PMID 30165855)
- [Estradiol co-treated with Progesterone] results in increased expression of CYP26A1 mRNA (PMID 20660070)
- [Progesterone co-treated with Estradiol] results in increased expression of CYP26A1 mRNA (PMID 17404688)
- [Estradiol co-treated with Tetrachlorodibenzodioxin] results in decreased expression of CYP26B1 mRNA (PMID 19619570)
- [Estradiol co-treated with TGFB1 protein] results in increased expression of CYP26B1 mRNA (PMID 30165855)
- [Estradiol co-treated with TGFB1 protein] results in increased expression of CYP27C1 mRNA (PMID 30165855)
- afimoxifene inhibits the reaction [Estradiol results in increased expression of CYP2A6 mRNA] (PMID 17646279)
- ESR1 protein promotes the reaction [Estradiol results in increased expression of CYP2A6 mRNA] (PMID 17646279)
- Estradiol promotes the reaction [ESR1 protein binds to CYP2A6 promoter] (PMID 17646279)
- Fulvestrant inhibits the reaction [Estradiol results in increased expression of CYP2A6 mRNA] (PMID 17646279)
- Estradiol inhibits the reaction [6-(4-chlorophenyl)imidazo(2,1-b)(1,3)thiazole-5-carbaldehyde O-(3,4-dichlorobenzyl)oxime results in increased expression of CYP2B6 mRNA] (PMID 21768169)
- Estradiol inhibits the reaction [Phenobarbital results in increased expression of CYP2B6 mRNA] (PMID 21768169)
- Estradiol promotes the reaction [[ESR1 protein binds to CYP2B6 promoter] which results in increased expression of CYP2B6 mRNA] (PMID 20079471, 20079471)
- Estradiol promotes the reaction [[NCOA3 protein binds to CYP2B6 promoter] which results in increased expression of CYP2B6 mRNA] (PMID 20079471, 20079471)
- NR1I3 mutant form inhibits the reaction [Estradiol inhibits the reaction [6-(4-chlorophenyl)imidazo(2,1-b)(1,3)thiazole-5-carbaldehyde O-(3,4-dichlorobenzyl)oxime results in increased expression of CYP2B6 mRNA]] (PMID 21768169)
- NR1I3 mutant form inhibits the reaction [Estradiol inhibits the reaction [Phenobarbital results in increased expression of CYP2B6 mRNA]] (PMID 21768169)
- [Progesterone co-treated with Estradiol] inhibits the reaction [6-(4-chlorophenyl)imidazo(2,1-b)(1,3)thiazole-5-carbaldehyde O-(3,4-dichlorobenzyl)oxime results in increased expression of CYP2B6 mRNA] (PMID 21768169)
- [Progesterone co-treated with Estradiol] inhibits the reaction [Phenobarbital results in increased expression of CYP2B6 mRNA] (PMID 21768169)
- CYP2C19 protein results in increased chemical synthesis of Estradiol (PMID 9714305)
- [ESR1 protein co-treated with MED25 protein co-treated with Estradiol] results in increased activity of CYP2C9 protein (PMID 27273787)
- [ESR1 protein co-treated with MED25 protein co-treated with Estradiol] results in increased expression of CYP2C9 mRNA (PMID 27273787)
- Estradiol inhibits the reaction [6-(4-chlorophenyl)imidazo(2,1-b)(1,3)thiazole-5-carbaldehyde O-(3,4-dichlorobenzyl)oxime promotes the reaction [[NR1I3 protein co-treated with FOXO1 protein co-treated with HNF4A protein co-treated with NCOA1 protein] binds to CYP2C9 promoter]] (PMID 21768169)
